References for The Fluorinated Sugar-Tripeptide (FSTP) Family (TC 1.D.80)
============================================================

Burade, S.S., S.V. Shinde, N. Bhuma, N. Kumbhar, A. Kotmale, P.R. Rajamohanan, R.G. Gonnade, P. Talukdar, and D.D. Dhavale. (2017). Acyclic αγα-Tripeptides with Fluorinated- and Nonfluorinated-Furanoid Sugar Framework: Importance of Fluoro Substituent in Reverse-Turn Induced Self-Assembly and Transmembrane Ion-Transport Activity. J Org Chem. [Epub: Ahead of Print]